Relations of Homo sapiens CELF2-DT in Comparative Toxicogenomics Database, through Pathway Commons

CELF2-DT is affected by S-(1,2-dichlorovinyl)-L-cysteine [PMID 35811015]; benzo[a]pyrene [PMID 30157460]; lipopolysaccharide [PMID 35811015].